MNXR199238: 3-oxo-5alpha-steroid:NADP+ Delta4-oxidoreductase

Reaction: H(+) + 3-Oxo-Delta4-steroid + NADPH = NADP(+) + 3-Oxo-5alpha-steroid
Mass and charge balanced.
Compounds:
- H(+) (MNXM1; mnx:PROTON), H, charge 1, SMILES [H+]
- 3-Oxo-Delta4-steroid (MNXM735200; keggC:C00619), C19H28O, charge 0, SMILES CC12CCCC1C1CCC3=CC(=O)CCC3(C)C1CC2
- NADPH (MNXM738702; chebi:57783), C21H26N7O17P3, charge -4, SMILES NC(=O)C1=CN([C@@H]2O[C@H](COP(=O)([O-])OP(=O)([O-])OC[C@H]3O[C@@H](N4C=NC5=C4N=CN=C5N)[C@H](OP(=O)([O-])[O-])[C@@H]3O)[C@@H](O)[C@H]2O)C=CC1
- NADP(+) (MNXM5; chebi:58349), C21H25N7O17P3, charge -3, SMILES NC(=O)C1=CC=C[N+]([C@@H]2O[C@H](COP(=O)([O-])OP(=O)([O-])OC[C@H]3O[C@@H](N4C=NC5=C4N=CN=C5N)[C@H](OP(=O)([O-])[O-])[C@@H]3O)[C@@H](O)[C@H]2O)=C1
- 3-Oxo-5alpha-steroid (MNXM725951; keggC:C02940), C19H30O, charge 0, SMILES CC12CCCC1C1CC[C@H]3CC(=O)CCC3(C)C1CC2
EC numbers: 1.3.1.22 (3-oxo-5alpha-steroid 4-dehydrogenase (NADP(+)))

The same reaction in each source database:
- KEGG R13214 (3-oxo-5alpha-steroid:NADP+ Delta4-oxidoreductase): 3-Oxo-5alpha-steroid + NADP+ <=> 3-Oxo-Delta4-steroid + NADPH + H+
